Organism: Mus musculus

Components:
1. Arid1b (UniProt E9Q6R4)
2. Smarce1 (SWI/SNF-related matrix-associated actin-dependent regulator of chromatin subfamily E member 1, UniProt O54941)
3. Actb (Actin, cytoplasmic 1, UniProt P60710)
4. Smarca2 (SWI/SNF-related matrix-associated actin-dependent regulator of chromatin subfamily A member 2, UniProt Q6DIC0)
5. Smarcc2 (SWI/SNF complex subunit SMARCC2, UniProt Q6PDG5)
6. Smarcd2 (SWI/SNF-related matrix-associated actin-dependent regulator of chromatin subfamily D member 2, UniProt Q99JR8)
7. Actl6b (Actin-like protein 6B, UniProt Q99MR0)
8. Smarcb1 (SWI/SNF-related matrix-associated actin-dependent regulator of chromatin subfamily B member 1, UniProt Q9Z0H3)

EC: 3.6.4
Evidence: biological system reconstruction evidence based on inference from background scientific knowledge used in manual assertion (ECO:0005547)
References: PMID 11790558, PMID 18809673, PMID 23644491, PMID 11073988, PMID 9843504, PMID 28408647, PMID 10884406, PMID 9845365, PMID 12620226, PMID 28695822

Complex: Brain-specific SWI/SNF ATP-dependent chromatin remodeling complex, ARID1B-SMARCA2 variant
Complex Portal accession: CPX-1263
Also called: brain-specific BAF ATP-dependent chromatin remodeling complex; brain-specific SWI/SNF ATP-dependent chromatin remodelling complex; brain-specific Brahma complex; brain-specific SWI/SNF complex; brain-specific SWItch/Sucrose Non-Fermentable complex; brain-specific BAF complex; brain-specific BRG1-associated factors complex; brain-specific BRM-associated factors complex; brain-specific mSWI/SNF complex; bBAF complex

An ATP-dependent chromatin remodeling complex which is recruited to tissue- and lineage-specific promoters and enhancers of target genes and then alters chromatin structure. The precise process is undefined but the complex appears to reduce the superhelicity of the promoter region DNA around nucleosomes and may produce short DNA loops that are detached from the the nucleosomes, enabling access to the promoter region for a range of transcription factors and the pre-initiation complex (PIC). The complex also plays a role in double-strand break and nucleotide excision repair mechanisms and in the decatenation of newly replicated sister chromatids, a requirement for proper chromosome segregation during mitosis. Also targeted to chromatin by phosphatidylinositol-4,5-bisphosphate which promotes the complex binding to actin filaments. The complex additionally interacts with a range of nuclear receptors and the vitamin D receptor (Vdr, P48281) via Smarcd subunits. Regulates cell differentiation specifically in post-mitotic brain tissue. In this variant of the complex transcriptional activation is probably driven by the presence of the Arid1b subunit. Removes Polycomb repressive complex 1 and 2 (PRC1 and PRC2) resulting in promoter activation via deubiquitination of H2AK119 and demethylation of H3K27. The SWI/SNF complexes have been reported as consisting of 8 to 14 subunits. It is likely that the two ATPases, Smarca2/Brm (this complex) and Smarca4/Brg1 (CPX-1262) do not co-occur in the same complex. In contrast to the neuron-specific SWI/SNF complex the brain-specific SWI/SNF complex misses core subunit Smarcc1 (P97496) and alternative subunits Actl6a (Q9Z2N8), Smarcd1 (Q61466) or Smarcd3 (Q6P9Z1). May contain pBAF-specific subunit Pbrm1 (Baf180, Q8BSQ9). Mutations in several subunits affect tissue and developmental processes such as nervous system and cardiac development and maintenance of pluripotency resulting in tumorigenesis or the development of intellectual disorders.

Properties: MW approximately 2 MDa. May contain 2 instances of each subunit as calculated total MW for all subunits is approximately 1 MDa. While the complex is recruited to chromatin by lineage-specific transcription factors it also binds directly to the DNA via several of its subunits, such as Arid1b, Smarcb1 and Smarce1. Smarce1 also has DNA binding-bending activity.

Gene Ontology: regulation of G1/S transition of mitotic cell cycle (GO:2000045); positive regulation of double-strand break repair (GO:2000781); regulation of nucleotide-excision repair (GO:2000819); bBAF complex (GO:0140092); chromatin remodeling (GO:0006338); double-stranded DNA binding (GO:0003690); ATPase activity (GO:0016887); chromatin (GO:0000785); ATP binding (GO:0005524); regulation of mitotic metaphase/anaphase transition (GO:0030071); DNA binding, bending (GO:0008301); phosphatidylinositol-4,5-bisphosphate binding (GO:0005546); positive regulation of cell differentiation (GO:0045597); regulation of transcription from RNA polymerase II promoter (GO:0006357); regulation of G0 to G1 transition (GO:0070316); ATPase-dependent chromatin remodeler activity (GO:0140658)